Schematics for the BNP-NPRC facilitated signaling pathway and distinct neuropeptide pathways for histamine-dependent and -independent itch
BNP facilitates NMB-encoded histaminergic itch via NPRC-NMBR crosstalk. Qing-Tao Meng, et al. eLife. 2021;10:e71689. PMC8789279, F7

(A) A schematic showing a model for NMBR-NPRC cross-signaling facilitated by BNP via the NMB-NMBR pathway. In response to histamine, NMB and BNP are released from primary afferents to activate NMBR and NPRC concurrently. Activation of NMBR by NMB at a low concentration may prime PLCβ signaling, whereas activation of NPRC by BNP stimulates Gai signaling, which in turn stimulates PLCβ to activate downstream Ca2+ signaling. (B) A hypothetic model depicting the respective roles of neuropeptides and glutamate in itch transmission. CQ itch is mediated in part by GRP-GRPR signaling independent of glutamatergic transmission. In contrast, histamine itch is mediated by NMB-NMBR signaling from primary afferents to NMBR neurons and by glutamatergic transmission from NMBR neurons to GRPR neurons. BNP facilitates NMB-NMBR signaling via NPRC independent of GRP-GRPR signaling but dependent on GRPR neurons. Glu: glutamate; GRP: gastrin-releasing peptide; BNP: B-type natriuretic peptide; NMB: neuromedin B.

Automatic matches of the figure's words to Homo sapiens gene names (unchecked): NMB, NMBR, GRP, GRPR, ITCH
Automatic matches of the figure's words to Mus musculus gene names (unchecked): Nmb, Nmbr, Grp, Grpr, ap, Itch
